Organism: Homo sapiens

Regulation collected from pathway and interaction resources:
1. AKT1 (RAC-alpha serine/threonine-protein kinase) acts on [this gene product] [ACSN, PhosphoSite, REACH, SIGNOR, Sparser, dbPTM; PMID 10653665, 12107176, 26039450, 26928812, 15302935, 17081983, 17924679, 18088087, 18669648, 18691976, 19369195]
2. PRKACA (cAMP-dependent protein kinase catalytic subunit alpha) activates [this gene product] [HPRD, HPRD-phos, PhosphoPoint, PhosphoSite, SIGNOR, iPTMnet, phosphoELM; PMID 10653665, 17924679, 18088087, 18452278, 18669648, 18767875, 19415658, 15302935, 17081983]
3. GSK3B (Glycogen synthase kinase-3 beta) activates [this gene product] [HPRD, HPRD-phos, PhosphoPoint, PhosphoSite, SIGNOR, SPIKE, iPTMnet, phosphoELM; PMID 10653665, 20058876, 2176822, 17145710, 17353931]
4. AKT2 (RAC-beta serine/threonine-protein kinase) acts on [this gene product] [ACSN, SIGNOR; PMID 10653665, 12107176]
5. GSK3A (Glycogen synthase kinase-3 alpha) acts on [this gene product] [PhosphoPoint, PhosphoSite; PMID 10653665, 2176822]
6. KLHL25 (Kelch-like protein 25) inhibits [this gene product] [HINT, SIGNOR; PMID 27664236, 33961781]
7. LYN (Tyrosine-protein kinase Lyn) activates [this gene product] [PhosphoSite, SIGNOR; PMID 19702290, 32420483]
8. CUL3+RBX1+SKP1 complex inhibits [this gene product] [SIGNOR; PMID 27664236]
9. MTOR (Serine/threonine-protein kinase mTOR) activates [this gene product] [REACH, SIGNOR, Sparser; PMID 27015560]
10. PHPT1 (14 kDa phosphohistidine phosphatase) acts on [this gene product] [DEPOD; PMID 12788074]
11. SRC (Proto-oncogene tyrosine-protein kinase Src) activates [this gene product] [PhosphoSite, SIGNOR; PMID 32420483]
12. Signalling regulators without a cited paper, each acts on [this gene product]: PRKX, PRKY [HPRD, PhosphoSite, phosphoELM]
13. SP1 (Transcription factor Sp1) represses transcription of [this gene product] [ExTRI, GEREDB, TFactS; PMID 10618488, 10801800, 11989980]
14. SREBF1 (Sterol regulatory element-binding protein 1) induces transcription of [this gene product] [ARACNe-GTEx, ENCODE-proximal, ExTRI, NTNU.Curated, ReMap, SIGNOR, TFactS, TRRUST, DoRothEA confidence A; PMID 10777536, 10801800, 11994399]
15. SREBF2 (Sterol regulatory element-binding protein 2) induces transcription of [this gene product] [ARACNe-GTEx, ExTRI, NTNU.Curated, TFactS, DoRothEA confidence A; PMID 10777536, 10801800]
16. FOXP3 (Forkhead box protein P3) regulates transcription of [this gene product] [HTRIdb; PMID 20554955]
17. NFYA (Nuclear transcription factor Y subunit alpha) induces transcription of [this gene product] [NTNU.Curated, ReMap, DoRothEA confidence D; PMID 10801800]
18. hsa-miR-214 targets the mRNA of [this gene product] [miRTarBase; PMID 37747441]
19. Phosphorylation at Tyr131 by LYN [PhosphoSite]
20. Phosphorylation at Tyr227 by LYN [PhosphoSite, SIGNOR; PMID 32420483]; SRC [PhosphoSite, SIGNOR; PMID 32420483]
21. Phosphorylation at Tyr252 by LYN [PhosphoSite, SIGNOR; PMID 32420483]; SRC [PhosphoSite, SIGNOR; PMID 32420483]
22. Phosphorylation at Tyr384 by LYN [PhosphoSite]
23. Phosphorylation at Thr447 by GSK3B [HPRD, KEA, PhosphoSite, SIGNOR, phosphoELM; PMID 10653665, 20058876, 2176822]; GSK3A [KEA; PMID 10653665, 2176822]; AKT1 [PhosphoSite]
24. Phosphorylation at Ser451 by GSK3B [HPRD, KEA, PhosphoSite, SIGNOR, phosphoELM; PMID 10653665, 2176822]; GSK3A [KEA; PMID 10653665, 2176822]; AKT1 [PhosphoSite]
25. Phosphorylation at Ser455 by AKT1 [PhosphoSite, REACH, SIGNOR, Sparser, dbPTM; PMID 12107176, 26928812, 15302935, 17081983, 17924679, 18088087, 18669648, 18691976, 19369195]; PRKACA [HPRD, KEA, PhosphoSite, SIGNOR, phosphoELM; PMID 10653665, 17924679, 18088087, 18452278, 18669648, 18767875, 19415658, 15302935, 17081983]; MTOR [REACH, SIGNOR, Sparser; PMID 27015560]; AKT2 [SIGNOR; PMID 12107176]; PRKX [HPRD, PhosphoSite, phosphoELM]; PRKY [HPRD, PhosphoSite, phosphoELM]
26. Phosphorylation at Tyr659 by LYN [PhosphoSite]
27. Phosphorylation at Tyr682 by LYN [PhosphoSite, SIGNOR; PMID 32420483]; SRC [PhosphoSite, SIGNOR; PMID 32420483]
28. Phosphorylation at Tyr1006 by SRC [PhosphoSite, SIGNOR; PMID 32420483]
29. Binding partners, no direction known: [this gene product] [HINT, HPRD; PMID 20558738, 28777081, 30944472, 30944476, 31873304, 34294920, 34294921, 37076498, 10653665, 9116495]

Intercellular roles and location: ecm, extracellular, intracellular
NetPath pathways: T Cell Receptor (TCR)

Target: ACLY
Identifier: P53396
Protein name: ATP-citrate synthase